Organism: Homo sapiens
Modification: phosphorylation

Substrates and sites (the sources may list a subunit or partner of the modifying enzyme):
AHCYL1: Ser68 [SIGNOR; PMID 17635105]
AKT1: Thr450 [SIGNOR; PMID 20186153]; Ser473 [SIGNOR; PMID 14633703]
AXIN1: Ser75 [SIGNOR; PMID 17318175]; Ser77 [SIGNOR; PMID 17318175]; Ser217 [SIGNOR; PMID 17318175]; Ser469 [SIGNOR; PMID 17318175]
CASP2: Ser164 [SIGNOR; PMID 19531356]
MDM2: Ser370 [SIGNOR; PMID 23277204]
NF2: Ser518 [SIGNOR; PMID 18071304]
NOS3: Thr495 [SIGNOR; PMID 19036824]
TP53: Ser15 [SIGNOR; PMID 16501611]; Ser37 [SIGNOR; PMID 16501611]

Enzyme: PPP1CB
Protein name: Serine/threonine-protein phosphatase PP1-beta catalytic subunit